The Mitsugumin 23 (MG23) Family (TC 1.A.74)
===========================================

Transporter Classification Database family. Class 1: Channels/Pores; subclass 1.A: α-Type Channels.

Mitsugumin 23 (MG23) is a 23 kDa transmembrane protein (homologous to the Bri3 protein) localized to the sarcoplasmic/endoplasmic reticulum and nuclear membranes in a wide variety of organisms and all types (Venturi et al., 2011). Venturi et al. (2011) reported the biochemical and biophysical characterization of MG23. Hydropathicity profile and limited proteolytic analysis proposed three - five transmembrane segments and a homo-oligomeric assembly. Ultrastructural observations detected a large symmetrical particle as the predominant component and a small asymmetric assembly as the second major component in purified MG23 preparations. Single-particle three-dimensional reconstruction revealed that MG23 forms a large bowl-shaped complex equipped with a putative central pore, which may be an assembly of the small asymmetric subunit. After reconstitution into planar phospholipid bilayers, purified MG23 behaved as a voltage-dependent, cation-conducting channel, permeable to both K+ and Ca2+. Multiple channels appeared to gate together. The bowl-shaped MG23 can transiently assemble and disassemble, allowing rapid cationic flux across intracellular membrane systems.